PTPN11: innate immunity interactions
Curated in InnateDB. Organism: Homo sapiens.

- AXL interacts with PTPN11 (physical association). coimmunoprecipitation, epithelial cell, PMID 15507525
- BTLA interacts with PTPN11 (physical association). anti tag coimmunoprecipitation, T cell, T-lymphocyte cell line, PMID 12796776; affinity chromatography technology, PMID 12796776
- CD33 interacts with PTPN11 (physical association). anti tag coimmunoprecipitation, epithelial cell, embryonic kidney cell line, PMID 17008544; coimmunoprecipitation, megakaryocytic leukemia cell line, PMID 10887109; pull down, monocyte, histiocytic lymphoma cell, PMID 10887109; pull down, myeloblast, promyelocytic leukemia cell line, PMID 17947393; anti tag coimmunoprecipitation, promyelocytic leukemia cell line, PMID 17947393; anti bait coimmunoprecipitation, monocyte, histiocytic lymphoma cell, PMID 10206955; anti bait coimmunoprecipitation, epithelial cell, embryonic kidney cell line, PMID 17008544; affinity chromatography technology, PMID 10206955; anti bait coimmunoprecipitation, PMID 17947393
- Complex of 3 interactors (physical association). anti tag coimmunoprecipitation, monocyte, peripheral blood, PMID 22589543
- Complex of 3 interactors (physical association). two hybrid, PMID 9751747; lex-a dimerization assay, PMID 9751747; anti tag coimmunoprecipitation, natural killer cell, acute lymphoblastic leukemia cell line, PMID 19828694
- Complex of 3 interactors (physical association; KIR3DL1 dna). anti bait coimmunoprecipitation, natural killer cell, lymphoma cell line, PMID 15187115
- Complex of 4 interactors (physical association). anti tag coimmunoprecipitation, T cell, PMID 18574028
- Complex of 5 interactors (physical association; CSF2RB dna). anti bait coimmunoprecipitation, eosinophil, peripheral blood, PMID 18322230
- GRB2 interacts with PTPN11 (physical association). pull down, B cell, plasmacytoma cell line, PMID 8978300; coimmunoprecipitation, B cell, plasmacytoma cell line, PMID 8978300; affinity chromatography technology, PMID 10212213; affinity chromatography technology, PMID 9632781; affinity chromatography technology, PMID 10080542; affinity chromatography technology, PMID 8702859; affinity chromatography technology, PMID 8041791; affinity chromatography technology, PMID 10747947; coimmunoprecipitation, endothelial cell, umbilical vein endothelial cell line, PMID 11602579; affinity chromatography technology, PMID 9361008; affinity chromatography technology, PMID 19380743; affinity chromatography technology, PMID 21706016; affinity chromatography technology, PMID 12577067
- IRF8 interacts with PTPN11 (physical association). anti bait coimmunoprecipitation, monocyte, histiocytic lymphoma cell, PMID 16914719
- PTPN11 interacts with ELAVL1 (physical association; PTPN11 rna). anti bait coimmunoprecipitation, epithelial cell, cervical cancer cell line, PMID 19322201
- PTPN11 interacts with GAB1 (physical association). far western blotting, PMID 11323411; anti bait coimmunoprecipitation, PMID 14701753; anti tag coimmunoprecipitation, PMID 11323411; coimmunoprecipitation, lymphocyte, acute lymphoblastic leukemia cell line, PMID 11027663; affinity chromatography technology, PMID 11940581; affinity chromatography technology, PMID 9804835; affinity chromatography technology, PMID 14982882; coimmunoprecipitation, PMID 15574420
- PTPN11 interacts with GAB2 (physical association). coimmunoprecipitation, epithelial cell, breast adenocarcinoma cell line, PMID 11782427; coimmunoprecipitation, lymphocyte, acute lymphoblastic leukemia cell line, PMID 11027663; affinity chromatography technology, PMID 10871282; anti tag coimmunoprecipitation, epithelial cell, embryonic kidney cell line, PMID 21636860; affinity chromatography technology, PMID 11782427; affinity chromatography technology, PMID 11334882; affinity chromatography technology, PMID 10391903; affinity chromatography technology, PMID 12135708; affinity chromatography technology, PMID 14982882; affinity chromatography technology, PMID 15356145
- PTPN11 interacts with IL22RA1 (physical association). anti bait coimmunoprecipitation, epithelial cell, colorectal adenocarcinoma cell line, PMID 20671117
- PTPN11 interacts with MAP3K5 (physical association). coimmunoprecipitation, endothelial cell, aorta endothelium, PMID 19287004; pull down, endothelial cell, aorta endothelium, PMID 19287004; affinity chromatography technology, PMID 19287004
- PTPN11 interacts with SIGLEC10 (physical association). pull down, T cell, T-lymphocyte cell line, PMID 11733002; anti tag coimmunoprecipitation, epithelial cell, embryonic kidney cell line, PMID 11328818
- PTPN11 interacts with SIGLEC5 (physical association). coimmunoprecipitation, monocyte, histiocytic lymphoma cell, PMID 19596804
- PTPN11 interacts with SIGLEC7 (physical association). pull down, epithelial cell, embryonic kidney cell line, PMID 17138568
- PTPN11 interacts with STAT1 (physical association). coimmunoprecipitation, fibroblast, embryonic fibroblast cell line, PMID 18832710
- PTPN11 interacts with Siglece (physical association). anti tag coimmunoprecipitation, monocyte, histiocytic lymphoma cell, PMID 11278955; anti tag coimmunoprecipitation, epithelial cell, embryonic kidney cell line, PMID 11171044; affinity chromatography technology, PMID 11171044
- PTPN11 physically interacts with EGFR (physical interaction). protein array, PMID 16273093; coimmunoprecipitation, epithelial cell, epidermis, PMID 12270932; unspecified method, PMID 16273093; affinity chromatography technology, PMID 16729043
- PTPN11 physically interacts with Gab2 (physical interaction). far western blotting, pro-B cell, peripheral blood, PMID 11812650
- PTPN11 physically interacts with JAK1 (physical interaction). coimmunoprecipitation, epithelial cell, epidermis, PMID 12270932; coimmunoprecipitation, mononuclear cell, blood, PMID 8790359; enzymatic study, PMID 8995399; pull down, PMID 8995399
- PTPN11 physically interacts with Jak1 (physical interaction). coimmunoprecipitation, fibrosarcoma cell line, PMID 9794795
- PTPN11 physically interacts with Jak2 (physical interaction). coimmunoprecipitation, fibrosarcoma cell line, PMID 9794795
- PTPN11 physically interacts with STAT1 (physical interaction). coimmunoprecipitation, epithelial cell, epidermis, PMID 12270932
- SELE interacts with PTPN11 (physical association). affinity chromatography technology, PMID 11602579; coimmunoprecipitation, endothelial cell, umbilical vein endothelial cell line, PMID 11602579
- TYK2 physically interacts with PTPN11 (physical interaction). coimmunoprecipitation, fibrosarcoma cell line, PMID 9794795